3-Hydroxyethylchlorophyllide a (cpd19424) in ModelSEED biochemistry

formula C35H35MgN4O6, charge -1, mass 633.0; SMILES CCC1=C(C)C2=Cc3c(C(C)O)c(C)c4[n]3[Mg]35<-[N]2=C1C=c1c(C)c2c([n]13)=C(C1=[N]->5C(=C4)[C@@H](C)[C@@H]1CCC(=O)[O-])C(C(=O)OC)C2=O; InChIKey FZBWIFRCAXEWJY-CTYGWEBYSA-M

Synonyms: 2-devinyl-2-hydroxyethylchlorophyllide a; 3-devinyl-3-(1-hydroxyethyl)chlorophyllide a

KEGG C18154; MetaCyc CPD-9064

Formed in:
- H2O + Chlorophyllide <=> 3-Hydroxyethylchlorophyllide a (rxn15929, EC 4.2.1.-, 4.2.1.165)
- ADP + Phosphate + 2-desacetyl-2-hydroxyethyl bacteriochlorophyllide a, + 2 Oxidized-ferredoxins <=> H2O + ATP + H+ + 3-Hydroxyethylchlorophyllide a + 2 Reduced-ferredoxins (rxn43914)
Consumed in:
- 3 H+ + Reducedferredoxin + 3-Hydroxyethylchlorophyllide a <=> Oxidizedferredoxin + 3-Hydroxyethylbacteriochlorophyllide a (rxn15930)
- 2 H+ + 3-Hydroxyethylchlorophyllide a <=> 2-desacetyl-2-hydroxyethyl bacteriochlorophyllide a, (rxn25148)
- NAD + 3-Hydroxyethylchlorophyllide a <=> NADH + H+ + 3-acetyl-3-devinylchlorophyllide a (rxn41456, EC 1.1.1.396)